MNXR144322: dihydroorotate dehydrogenase (quinone)

Reaction: ubiquinol-2 (MNXM13204) + Benzyl-S-orotate (MNXM167166) = Benzyl-S-dihydroorotate (MNXM167165) + ubiquinone-2 (MNXM723089)
Mass and charge balanced.
Compounds:
- ubiquinol-2 (MNXM13204; chebi:167578), C19H28O4, charge 0, SMILES COC1=C(O)C(C)=C(C/C=C(\C)CCC=C(C)C)C(O)=C1OC
- Benzyl-S-orotate (MNXM167166; sabiorkM:25405), C12H10N2O4, charge 0, SMILES O=C(O)C1=CC(=O)N(CC2=CC=CC=C2)C(O)=N1
- Benzyl-S-dihydroorotate (MNXM167165; sabiorkM:25397), C12H12N2O4, charge 0, SMILES O=C(O)C1CC(=O)N(CC2=CC=CC=C2)C(O)=N1
- ubiquinone-2 (MNXM723089; chebi:46372), C19H26O4, charge 0, SMILES COC1=C(OC)C(=O)C(C/C=C(\C)CCC=C(C)C)=C(C)C1=O
EC numbers: 1.3.5.2 (dihydroorotate dehydrogenase (quinone))

The same reaction in each source database:
- SABIO-RK 10487: Ubiquinone + Benzyl-S-dihydroorotate = Ubiquinol + Benzyl-S-orotate
